SIK3 (SIK family kinase 3)
Signalling relations curated in SPIKE. Organism: Homo sapiens.

Interacts with: PRKACA (Y2H) [PMID 20936779]; CRTC2 [PMID 16306228]